A human gene variant entry

## Variations
  mutations; OmimVar: 611223

## Networks
  PI3K signaling (nt06530)

## Diseases
  Megalencephaly-polymicrogyria-polydactyly-hydrocephalus syndrome (H01885)

This variant is AKT3 mutation.
KEGG variant 10000v1, Homo sapiens
Type: Gain of function
Gene: AKT3  RAC-gamma serine/threonine-protein kinase isoform 1

## References
  Keppler-Noreuil KM et al. Somatic overgrowth disorders of the PI3K/AKT/mTOR pathway & therapeutic strategies. Am J Med Genet C Semin Med Genet 172:402-421 (2016) doi:10.1002/ajmg.c.31531
  Madsen RR et al. Cancer-Associated PIK3CA Mutations in Overgrowth Disorders. Trends Mol Med 24:856-870 (2018) doi:10.1016/j.molmed.2018.08.003
